Pathway figure: Manufacturing neurons from human embryonic stem cells: biological and regulatory aspects to develop a safe cellular product for stroke cell therapy
Paper: Manufacturing neurons from human embryonic stem cells: biological and regulatory aspects to develop a safe cellular product for stroke cell therapy. Marcel M Daadi, et al. Regen Med. ;4(2):251-263. PMC4337782, F1
Automatic matches of the figure's words to Homo sapiens gene names (unchecked): EGF, LIF, SHH, NANOG

Caption: Through various processes hESCs give rise to neural precursors. Defined media contain supplements such as F12, N2, B27, insulin, transferin, selenium and growth factors bFGF, EGF, and in one protocol LIF. NSCs may be directly isolated from hESCs by exposure to defined media supplemented with EGF, bFGF and LIF. Rosette, an intermediate structure in the neural-induction pathway towards definitive NSC state, is lost following exposure to the mitogenic growth factors bFGF and EGF. EBs, an early intermediate stage, may be derived with media containing retinoic acid, conditioned media, serum or serum-free media. In the default pathway, neural lineage may be induced in low-density cultures of hESCs in the presence of inhibitors of the TGF-β signaling molecules. The induction of neural lineage may also be initiated by co-culturing with a stromal cell line leading to rosette formation.1°Sph: Primary spheres; 2°Sph: Secondary spheres; CM: Conditioned media; Dll1: Notch ligand Delta-like1; EB: Embryoid body; hESC: Human embryonic stem cell; ITS: Insulin, transferin and selenium; Jag: Notch ligand jagged; LIF: Leukemia inhibitory growth factor; NSC: Neural stem cell; RA: Retinoic acid; SHH: Sonic hedgehog.
